CD80: innate immunity interactions
Curated in InnateDB. Organism: Homo sapiens.

- CTLA4 physically associates with CD80 (B7-1) (physical association). x-ray crystallography, PMID 21422170